Organism: Bos taurus

Pathways
De Novo Triacylglycerol Biosynthesis TG(20:3(8Z,11Z,14Z)/22:0/22:5(4Z,7Z,10Z,13Z,16Z)) (SMP0076746); De Novo Triacylglycerol Biosynthesis TG(20:3(8Z,11Z,14Z)/22:0/22:5(7Z,10Z,13Z,16Z,19Z)) (SMP0076747); De Novo Triacylglycerol Biosynthesis TG(20:3(8Z,11Z,14Z)/22:0/22:6(4Z,7Z,10Z,13Z,16Z,19Z)) (SMP0076748); De Novo Triacylglycerol Biosynthesis TG(20:3(8Z,11Z,14Z)/22:0/24:0) (SMP0076749); De Novo Triacylglycerol Biosynthesis TG(20:3(8Z,11Z,14Z)/22:0/24:1(15Z)) (SMP0076750); De Novo Triacylglycerol Biosynthesis TG(20:3(8Z,11Z,14Z)/22:1(13Z)/22:1(13Z)) (SMP0076751); De Novo Triacylglycerol Biosynthesis TG(20:3(8Z,11Z,14Z)/22:1(13Z)/22:2(13Z,16Z)) (SMP0076752); De Novo Triacylglycerol Biosynthesis TG(20:3(8Z,11Z,14Z)/22:1(13Z)/22:4(7Z,10Z,13Z,16Z)) (SMP0076753); De Novo Triacylglycerol Biosynthesis TG(20:3(8Z,11Z,14Z)/22:1(13Z)/22:5(4Z,7Z,10Z,13Z,16Z)) (SMP0076754); De Novo Triacylglycerol Biosynthesis TG(20:3(8Z,11Z,14Z)/22:1(13Z)/22:5(7Z,10Z,13Z,16Z,19Z)) (SMP0076755); De Novo Triacylglycerol Biosynthesis TG(20:3(8Z,11Z,14Z)/22:1(13Z)/22:6(4Z,7Z,10Z,13Z,16Z,19Z)) (SMP0076756); De Novo Triacylglycerol Biosynthesis TG(20:3(8Z,11Z,14Z)/22:1(13Z)/24:0) (SMP0076757); De Novo Triacylglycerol Biosynthesis TG(20:3(8Z,11Z,14Z)/22:1(13Z)/24:1(15Z)) (SMP0076758); De Novo Triacylglycerol Biosynthesis TG(20:3(8Z,11Z,14Z)/22:2(13Z,16Z)/22:2(13Z,16Z)) (SMP0076759); De Novo Triacylglycerol Biosynthesis TG(20:3(8Z,11Z,14Z)/22:2(13Z,16Z)/22:4(7Z,10Z,13Z,16Z)) (SMP0076760); De Novo Triacylglycerol Biosynthesis TG(20:3(8Z,11Z,14Z)/22:2(13Z,16Z)/22:5(4Z,7Z,10Z,13Z,16Z)) (SMP0076761); De Novo Triacylglycerol Biosynthesis TG(20:3(8Z,11Z,14Z)/22:2(13Z,16Z)/22:5(7Z,10Z,13Z,16Z,19Z)) (SMP0076762); De Novo Triacylglycerol Biosynthesis TG(20:3(8Z,11Z,14Z)/22:2(13Z,16Z)/22:6(4Z,7Z,10Z,13Z,16Z,19Z)) (SMP0076763); De Novo Triacylglycerol Biosynthesis TG(20:3(8Z,11Z,14Z)/22:2(13Z,16Z)/24:0) (SMP0076764); De Novo Triacylglycerol Biosynthesis TG(20:3(8Z,11Z,14Z)/22:2(13Z,16Z)/24:1(15Z)) (SMP0076765); De Novo Triacylglycerol Biosynthesis TG(20:3(8Z,11Z,14Z)/22:4(7Z,10Z,13Z,16Z)/22:4(7Z,10Z,13Z,16Z)) (SMP0076766); De Novo Triacylglycerol Biosynthesis TG(20:3(8Z,11Z,14Z)/22:4(7Z,10Z,13Z,16Z)/22:5(4Z,7Z,10Z,13Z,16Z)) (SMP0076767); De Novo Triacylglycerol Biosynthesis TG(20:3(8Z,11Z,14Z)/22:4(7Z,10Z,13Z,16Z)/22:5(7Z,10Z,13Z,16Z,19Z)) (SMP0076768); De Novo Triacylglycerol Biosynthesis TG(20:3(8Z,11Z,14Z)/22:4(7Z,10Z,13Z,16Z)/22:6(4Z,7Z,10Z,13Z,16Z,19Z)) (SMP0076769); De Novo Triacylglycerol Biosynthesis TG(20:3(8Z,11Z,14Z)/22:4(7Z,10Z,13Z,16Z)/24:0) (SMP0076770); De Novo Triacylglycerol Biosynthesis TG(20:3(8Z,11Z,14Z)/22:4(7Z,10Z,13Z,16Z)/24:1(15Z)) (SMP0076771); De Novo Triacylglycerol Biosynthesis TG(20:3(8Z,11Z,14Z)/22:5(4Z,7Z,10Z,13Z,16Z)/22:5(4Z,7Z,10Z,13Z,16Z)) (SMP0076772); De Novo Triacylglycerol Biosynthesis TG(20:3(8Z,11Z,14Z)/22:5(4Z,7Z,10Z,13Z,16Z)/22:5(7Z,10Z,13Z,16Z,19Z)) (SMP0076773); De Novo Triacylglycerol Biosynthesis TG(20:3(8Z,11Z,14Z)/22:5(4Z,7Z,10Z,13Z,16Z)/22:6(4Z,7Z,10Z,13Z,16Z,19Z)) (SMP0076774); De Novo Triacylglycerol Biosynthesis TG(20:3(8Z,11Z,14Z)/22:5(4Z,7Z,10Z,13Z,16Z)/24:0) (SMP0076775); De Novo Triacylglycerol Biosynthesis TG(20:3(8Z,11Z,14Z)/22:5(4Z,7Z,10Z,13Z,16Z)/24:1(15Z)) (SMP0076776); De Novo Triacylglycerol Biosynthesis TG(20:3(8Z,11Z,14Z)/22:5(7Z,10Z,13Z,16Z,19Z)/22:5(7Z,10Z,13Z,16Z,19Z)) (SMP0076777); De Novo Triacylglycerol Biosynthesis TG(20:3(8Z,11Z,14Z)/22:5(7Z,10Z,13Z,16Z,19Z)/22:6(4Z,7Z,10Z,13Z,16Z,19Z)) (SMP0076778); De Novo Triacylglycerol Biosynthesis TG(20:3(8Z,11Z,14Z)/22:5(7Z,10Z,13Z,16Z,19Z)/24:0) (SMP0076779); De Novo Triacylglycerol Biosynthesis TG(20:3(8Z,11Z,14Z)/22:5(7Z,10Z,13Z,16Z,19Z)/24:1(15Z)) (SMP0076780); De Novo Triacylglycerol Biosynthesis TG(20:3(8Z,11Z,14Z)/22:6(4Z,7Z,10Z,13Z,16Z,19Z)/22:6(4Z,7Z,10Z,13Z,16Z,19Z)) (SMP0076781); De Novo Triacylglycerol Biosynthesis TG(20:3(8Z,11Z,14Z)/22:6(4Z,7Z,10Z,13Z,16Z,19Z)/24:0) (SMP0076782); De Novo Triacylglycerol Biosynthesis TG(20:3(8Z,11Z,14Z)/22:6(4Z,7Z,10Z,13Z,16Z,19Z)/24:1(15Z)) (SMP0076783); De Novo Triacylglycerol Biosynthesis TG(20:3(8Z,11Z,14Z)/24:0/24:0) (SMP0076784); De Novo Triacylglycerol Biosynthesis TG(20:3(8Z,11Z,14Z)/24:0/24:1(15Z)) (SMP0076785); De Novo Triacylglycerol Biosynthesis TG(20:3(8Z,11Z,14Z)/24:1(15Z)/24:1(15Z)) (SMP0076786); De Novo Triacylglycerol Biosynthesis TG(20:4(5Z,8Z,11Z,14Z)/20:4(5Z,8Z,11Z,14Z)/20:4(5Z,8Z,11Z,14Z)) (SMP0076787); De Novo Triacylglycerol Biosynthesis TG(20:4(5Z,8Z,11Z,14Z)/20:4(5Z,8Z,11Z,14Z)/20:4(8Z,11Z,14Z,17Z)) (SMP0076788); De Novo Triacylglycerol Biosynthesis TG(20:4(5Z,8Z,11Z,14Z)/20:4(5Z,8Z,11Z,14Z)/20:5(5Z,8Z,11Z,14Z,17Z)) (SMP0076789); De Novo Triacylglycerol Biosynthesis TG(20:4(5Z,8Z,11Z,14Z)/20:4(5Z,8Z,11Z,14Z)/22:0) (SMP0076790); De Novo Triacylglycerol Biosynthesis TG(20:4(5Z,8Z,11Z,14Z)/20:4(5Z,8Z,11Z,14Z)/22:1(13Z)) (SMP0076791); De Novo Triacylglycerol Biosynthesis TG(20:4(5Z,8Z,11Z,14Z)/20:4(5Z,8Z,11Z,14Z)/22:2(13Z,16Z)) (SMP0076792); De Novo Triacylglycerol Biosynthesis TG(20:4(5Z,8Z,11Z,14Z)/20:4(5Z,8Z,11Z,14Z)/22:4(7Z,10Z,13Z,16Z)) (SMP0076793); De Novo Triacylglycerol Biosynthesis TG(20:4(5Z,8Z,11Z,14Z)/20:4(5Z,8Z,11Z,14Z)/22:5(4Z,7Z,10Z,13Z,16Z)) (SMP0076794); De Novo Triacylglycerol Biosynthesis TG(20:4(5Z,8Z,11Z,14Z)/20:4(5Z,8Z,11Z,14Z)/22:5(7Z,10Z,13Z,16Z,19Z)) (SMP0076795); De Novo Triacylglycerol Biosynthesis TG(20:4(5Z,8Z,11Z,14Z)/20:4(5Z,8Z,11Z,14Z)/22:6(4Z,7Z,10Z,13Z,16Z,19Z)) (SMP0076796); De Novo Triacylglycerol Biosynthesis TG(20:4(5Z,8Z,11Z,14Z)/20:4(5Z,8Z,11Z,14Z)/24:0) (SMP0076797); De Novo Triacylglycerol Biosynthesis TG(20:4(5Z,8Z,11Z,14Z)/20:4(5Z,8Z,11Z,14Z)/24:1(15Z)) (SMP0076798); De Novo Triacylglycerol Biosynthesis TG(20:4(5Z,8Z,11Z,14Z)/20:4(8Z,11Z,14Z,17Z)/20:4(8Z,11Z,14Z,17Z)) (SMP0076799); De Novo Triacylglycerol Biosynthesis TG(20:4(5Z,8Z,11Z,14Z)/20:4(8Z,11Z,14Z,17Z)/20:5(5Z,8Z,11Z,14Z,17Z)) (SMP0076800); De Novo Triacylglycerol Biosynthesis TG(20:4(5Z,8Z,11Z,14Z)/20:4(8Z,11Z,14Z,17Z)/22:0) (SMP0076801); De Novo Triacylglycerol Biosynthesis TG(20:4(5Z,8Z,11Z,14Z)/20:4(8Z,11Z,14Z,17Z)/22:1(13Z)) (SMP0076802); De Novo Triacylglycerol Biosynthesis TG(20:4(5Z,8Z,11Z,14Z)/20:4(8Z,11Z,14Z,17Z)/22:2(13Z,16Z)) (SMP0076803); De Novo Triacylglycerol Biosynthesis TG(20:4(5Z,8Z,11Z,14Z)/20:4(8Z,11Z,14Z,17Z)/22:4(7Z,10Z,13Z,16Z)) (SMP0076804); De Novo Triacylglycerol Biosynthesis TG(20:4(5Z,8Z,11Z,14Z)/20:4(8Z,11Z,14Z,17Z)/22:5(4Z,7Z,10Z,13Z,16Z)) (SMP0076805); De Novo Triacylglycerol Biosynthesis TG(20:4(5Z,8Z,11Z,14Z)/20:4(8Z,11Z,14Z,17Z)/22:5(7Z,10Z,13Z,16Z,19Z)) (SMP0076806); De Novo Triacylglycerol Biosynthesis TG(20:4(5Z,8Z,11Z,14Z)/20:4(8Z,11Z,14Z,17Z)/22:6(4Z,7Z,10Z,13Z,16Z,19Z)) (SMP0076807); De Novo Triacylglycerol Biosynthesis TG(20:4(5Z,8Z,11Z,14Z)/20:4(8Z,11Z,14Z,17Z)/24:0) (SMP0076808); De Novo Triacylglycerol Biosynthesis TG(20:4(5Z,8Z,11Z,14Z)/20:4(8Z,11Z,14Z,17Z)/24:1(15Z)) (SMP0076809); De Novo Triacylglycerol Biosynthesis TG(20:4(5Z,8Z,11Z,14Z)/20:5(5Z,8Z,11Z,14Z,17Z)/20:5(5Z,8Z,11Z,14Z,17Z)) (SMP0076810); De Novo Triacylglycerol Biosynthesis TG(20:4(5Z,8Z,11Z,14Z)/20:5(5Z,8Z,11Z,14Z,17Z)/22:0) (SMP0076811); De Novo Triacylglycerol Biosynthesis TG(20:4(5Z,8Z,11Z,14Z)/20:5(5Z,8Z,11Z,14Z,17Z)/22:1(13Z)) (SMP0076812); De Novo Triacylglycerol Biosynthesis TG(20:4(5Z,8Z,11Z,14Z)/20:5(5Z,8Z,11Z,14Z,17Z)/22:2(13Z,16Z)) (SMP0076813); De Novo Triacylglycerol Biosynthesis TG(20:4(5Z,8Z,11Z,14Z)/20:5(5Z,8Z,11Z,14Z,17Z)/22:4(7Z,10Z,13Z,16Z)) (SMP0076814); De Novo Triacylglycerol Biosynthesis TG(20:4(5Z,8Z,11Z,14Z)/20:5(5Z,8Z,11Z,14Z,17Z)/22:5(4Z,7Z,10Z,13Z,16Z)) (SMP0076815); De Novo Triacylglycerol Biosynthesis TG(20:4(5Z,8Z,11Z,14Z)/20:5(5Z,8Z,11Z,14Z,17Z)/22:5(7Z,10Z,13Z,16Z,19Z)) (SMP0076816); De Novo Triacylglycerol Biosynthesis TG(20:4(5Z,8Z,11Z,14Z)/20:5(5Z,8Z,11Z,14Z,17Z)/22:6(4Z,7Z,10Z,13Z,16Z,19Z)) (SMP0076817); De Novo Triacylglycerol Biosynthesis TG(20:4(5Z,8Z,11Z,14Z)/20:5(5Z,8Z,11Z,14Z,17Z)/24:0) (SMP0076818); De Novo Triacylglycerol Biosynthesis TG(20:4(5Z,8Z,11Z,14Z)/20:5(5Z,8Z,11Z,14Z,17Z)/24:1(15Z)) (SMP0076819); De Novo Triacylglycerol Biosynthesis TG(20:4(5Z,8Z,11Z,14Z)/22:0/22:0) (SMP0076820); De Novo Triacylglycerol Biosynthesis TG(20:4(5Z,8Z,11Z,14Z)/22:0/22:1(13Z)) (SMP0076821); De Novo Triacylglycerol Biosynthesis TG(20:4(5Z,8Z,11Z,14Z)/22:0/22:2(13Z,16Z)) (SMP0076822); De Novo Triacylglycerol Biosynthesis TG(20:4(5Z,8Z,11Z,14Z)/22:0/22:4(7Z,10Z,13Z,16Z)) (SMP0076823); De Novo Triacylglycerol Biosynthesis TG(20:4(5Z,8Z,11Z,14Z)/22:0/22:5(4Z,7Z,10Z,13Z,16Z)) (SMP0076824); De Novo Triacylglycerol Biosynthesis TG(20:4(5Z,8Z,11Z,14Z)/22:0/22:5(7Z,10Z,13Z,16Z,19Z)) (SMP0076825); De Novo Triacylglycerol Biosynthesis TG(20:4(5Z,8Z,11Z,14Z)/22:0/22:6(4Z,7Z,10Z,13Z,16Z,19Z)) (SMP0076826); De Novo Triacylglycerol Biosynthesis TG(20:4(5Z,8Z,11Z,14Z)/22:0/24:0) (SMP0076827); De Novo Triacylglycerol Biosynthesis TG(20:4(5Z,8Z,11Z,14Z)/22:0/24:1(15Z)) (SMP0076828); De Novo Triacylglycerol Biosynthesis TG(20:4(5Z,8Z,11Z,14Z)/22:1(13Z)/22:1(13Z)) (SMP0076829); De Novo Triacylglycerol Biosynthesis TG(20:4(5Z,8Z,11Z,14Z)/22:1(13Z)/22:2(13Z,16Z)) (SMP0076830); De Novo Triacylglycerol Biosynthesis TG(20:4(5Z,8Z,11Z,14Z)/22:1(13Z)/22:4(7Z,10Z,13Z,16Z)) (SMP0076831); De Novo Triacylglycerol Biosynthesis TG(20:4(5Z,8Z,11Z,14Z)/22:1(13Z)/22:5(4Z,7Z,10Z,13Z,16Z)) (SMP0076832); De Novo Triacylglycerol Biosynthesis TG(20:4(5Z,8Z,11Z,14Z)/22:1(13Z)/22:5(7Z,10Z,13Z,16Z,19Z)) (SMP0076833); De Novo Triacylglycerol Biosynthesis TG(20:4(5Z,8Z,11Z,14Z)/22:1(13Z)/22:6(4Z,7Z,10Z,13Z,16Z,19Z)) (SMP0076834); De Novo Triacylglycerol Biosynthesis TG(20:4(5Z,8Z,11Z,14Z)/22:1(13Z)/24:0) (SMP0076835); De Novo Triacylglycerol Biosynthesis TG(20:4(5Z,8Z,11Z,14Z)/22:1(13Z)/24:1(15Z)) (SMP0076836); De Novo Triacylglycerol Biosynthesis TG(20:4(5Z,8Z,11Z,14Z)/22:2(13Z,16Z)/22:2(13Z,16Z)) (SMP0076837); De Novo Triacylglycerol Biosynthesis TG(20:4(5Z,8Z,11Z,14Z)/22:2(13Z,16Z)/22:4(7Z,10Z,13Z,16Z)) (SMP0076838); De Novo Triacylglycerol Biosynthesis TG(20:4(5Z,8Z,11Z,14Z)/22:2(13Z,16Z)/22:5(4Z,7Z,10Z,13Z,16Z)) (SMP0076839); De Novo Triacylglycerol Biosynthesis TG(20:4(5Z,8Z,11Z,14Z)/22:2(13Z,16Z)/22:5(7Z,10Z,13Z,16Z,19Z)) (SMP0076840); De Novo Triacylglycerol Biosynthesis TG(20:4(5Z,8Z,11Z,14Z)/22:2(13Z,16Z)/22:6(4Z,7Z,10Z,13Z,16Z,19Z)) (SMP0076841); De Novo Triacylglycerol Biosynthesis TG(20:4(5Z,8Z,11Z,14Z)/22:2(13Z,16Z)/24:0) (SMP0076842); De Novo Triacylglycerol Biosynthesis TG(20:4(5Z,8Z,11Z,14Z)/22:2(13Z,16Z)/24:1(15Z)) (SMP0076843); De Novo Triacylglycerol Biosynthesis TG(20:4(5Z,8Z,11Z,14Z)/22:4(7Z,10Z,13Z,16Z)/22:4(7Z,10Z,13Z,16Z)) (SMP0076844); De Novo Triacylglycerol Biosynthesis TG(20:4(5Z,8Z,11Z,14Z)/22:4(7Z,10Z,13Z,16Z)/22:5(4Z,7Z,10Z,13Z,16Z)) (SMP0076845); De Novo Triacylglycerol Biosynthesis TG(20:4(5Z,8Z,11Z,14Z)/22:4(7Z,10Z,13Z,16Z)/22:5(7Z,10Z,13Z,16Z,19Z)) (SMP0076846); De Novo Triacylglycerol Biosynthesis TG(20:4(5Z,8Z,11Z,14Z)/22:4(7Z,10Z,13Z,16Z)/22:6(4Z,7Z,10Z,13Z,16Z,19Z)) (SMP0076847); De Novo Triacylglycerol Biosynthesis TG(20:4(5Z,8Z,11Z,14Z)/22:4(7Z,10Z,13Z,16Z)/24:0) (SMP0076848); De Novo Triacylglycerol Biosynthesis TG(20:4(5Z,8Z,11Z,14Z)/22:4(7Z,10Z,13Z,16Z)/24:1(15Z)) (SMP0076849); De Novo Triacylglycerol Biosynthesis TG(20:4(5Z,8Z,11Z,14Z)/22:5(4Z,7Z,10Z,13Z,16Z)/22:5(4Z,7Z,10Z,13Z,16Z)) (SMP0076850); De Novo Triacylglycerol Biosynthesis TG(20:4(5Z,8Z,11Z,14Z)/22:5(4Z,7Z,10Z,13Z,16Z)/22:5(7Z,10Z,13Z,16Z,19Z)) (SMP0076851); De Novo Triacylglycerol Biosynthesis TG(20:4(5Z,8Z,11Z,14Z)/22:5(4Z,7Z,10Z,13Z,16Z)/22:6(4Z,7Z,10Z,13Z,16Z,19Z)) (SMP0076852); De Novo Triacylglycerol Biosynthesis TG(20:4(5Z,8Z,11Z,14Z)/22:5(4Z,7Z,10Z,13Z,16Z)/24:0) (SMP0076853); De Novo Triacylglycerol Biosynthesis TG(20:4(5Z,8Z,11Z,14Z)/22:5(4Z,7Z,10Z,13Z,16Z)/24:1(15Z)) (SMP0076854); De Novo Triacylglycerol Biosynthesis TG(20:4(5Z,8Z,11Z,14Z)/22:5(7Z,10Z,13Z,16Z,19Z)/22:5(7Z,10Z,13Z,16Z,19Z)) (SMP0076855); De Novo Triacylglycerol Biosynthesis TG(20:4(5Z,8Z,11Z,14Z)/22:5(7Z,10Z,13Z,16Z,19Z)/22:6(4Z,7Z,10Z,13Z,16Z,19Z)) (SMP0076856); De Novo Triacylglycerol Biosynthesis TG(20:4(5Z,8Z,11Z,14Z)/22:5(7Z,10Z,13Z,16Z,19Z)/24:0) (SMP0076857); De Novo Triacylglycerol Biosynthesis TG(20:4(5Z,8Z,11Z,14Z)/22:5(7Z,10Z,13Z,16Z,19Z)/24:1(15Z)) (SMP0076858); De Novo Triacylglycerol Biosynthesis TG(20:4(5Z,8Z,11Z,14Z)/22:6(4Z,7Z,10Z,13Z,16Z,19Z)/22:6(4Z,7Z,10Z,13Z,16Z,19Z)) (SMP0076859); De Novo Triacylglycerol Biosynthesis TG(20:4(5Z,8Z,11Z,14Z)/22:6(4Z,7Z,10Z,13Z,16Z,19Z)/24:0) (SMP0076860); De Novo Triacylglycerol Biosynthesis TG(20:4(5Z,8Z,11Z,14Z)/22:6(4Z,7Z,10Z,13Z,16Z,19Z)/24:1(15Z)) (SMP0076861); De Novo Triacylglycerol Biosynthesis TG(20:4(5Z,8Z,11Z,14Z)/24:0/24:0) (SMP0076862); De Novo Triacylglycerol Biosynthesis TG(20:4(5Z,8Z,11Z,14Z)/24:0/24:1(15Z)) (SMP0076863); De Novo Triacylglycerol Biosynthesis TG(20:4(5Z,8Z,11Z,14Z)/24:1(15Z)/24:1(15Z)) (SMP0076864); De Novo Triacylglycerol Biosynthesis TG(20:4(8Z,11Z,14Z,17Z)/20:4(8Z,11Z,14Z,17Z)/20:4(8Z,11Z,14Z,17Z)) (SMP0076865); De Novo Triacylglycerol Biosynthesis TG(20:4(8Z,11Z,14Z,17Z)/20:4(8Z,11Z,14Z,17Z)/20:5(5Z,8Z,11Z,14Z,17Z)) (SMP0076866); De Novo Triacylglycerol Biosynthesis TG(20:4(8Z,11Z,14Z,17Z)/20:4(8Z,11Z,14Z,17Z)/22:0) (SMP0076867); De Novo Triacylglycerol Biosynthesis TG(20:4(8Z,11Z,14Z,17Z)/20:4(8Z,11Z,14Z,17Z)/22:1(13Z)) (SMP0076868); De Novo Triacylglycerol Biosynthesis TG(20:4(8Z,11Z,14Z,17Z)/20:4(8Z,11Z,14Z,17Z)/22:2(13Z,16Z)) (SMP0076869); De Novo Triacylglycerol Biosynthesis TG(20:4(8Z,11Z,14Z,17Z)/20:4(8Z,11Z,14Z,17Z)/22:4(7Z,10Z,13Z,16Z)) (SMP0076870); De Novo Triacylglycerol Biosynthesis TG(20:4(8Z,11Z,14Z,17Z)/20:4(8Z,11Z,14Z,17Z)/22:5(4Z,7Z,10Z,13Z,16Z)) (SMP0076871); De Novo Triacylglycerol Biosynthesis TG(20:4(8Z,11Z,14Z,17Z)/20:4(8Z,11Z,14Z,17Z)/22:5(7Z,10Z,13Z,16Z,19Z)) (SMP0076872); De Novo Triacylglycerol Biosynthesis TG(20:4(8Z,11Z,14Z,17Z)/20:4(8Z,11Z,14Z,17Z)/22:6(4Z,7Z,10Z,13Z,16Z,19Z)) (SMP0076873); De Novo Triacylglycerol Biosynthesis TG(20:4(8Z,11Z,14Z,17Z)/20:4(8Z,11Z,14Z,17Z)/24:0) (SMP0076874); De Novo Triacylglycerol Biosynthesis TG(20:4(8Z,11Z,14Z,17Z)/20:4(8Z,11Z,14Z,17Z)/24:1(15Z)) (SMP0076875); De Novo Triacylglycerol Biosynthesis TG(20:4(8Z,11Z,14Z,17Z)/20:5(5Z,8Z,11Z,14Z,17Z)/20:5(5Z,8Z,11Z,14Z,17Z)) (SMP0076876); De Novo Triacylglycerol Biosynthesis TG(20:4(8Z,11Z,14Z,17Z)/20:5(5Z,8Z,11Z,14Z,17Z)/22:0) (SMP0076877); De Novo Triacylglycerol Biosynthesis TG(20:4(8Z,11Z,14Z,17Z)/20:5(5Z,8Z,11Z,14Z,17Z)/22:1(13Z)) (SMP0076878); De Novo Triacylglycerol Biosynthesis TG(20:4(8Z,11Z,14Z,17Z)/20:5(5Z,8Z,11Z,14Z,17Z)/22:2(13Z,16Z)) (SMP0076879); De Novo Triacylglycerol Biosynthesis TG(20:4(8Z,11Z,14Z,17Z)/20:5(5Z,8Z,11Z,14Z,17Z)/22:4(7Z,10Z,13Z,16Z)) (SMP0076880); De Novo Triacylglycerol Biosynthesis TG(20:4(8Z,11Z,14Z,17Z)/20:5(5Z,8Z,11Z,14Z,17Z)/22:5(4Z,7Z,10Z,13Z,16Z)) (SMP0076881); De Novo Triacylglycerol Biosynthesis TG(20:4(8Z,11Z,14Z,17Z)/20:5(5Z,8Z,11Z,14Z,17Z)/22:5(7Z,10Z,13Z,16Z,19Z)) (SMP0076882); De Novo Triacylglycerol Biosynthesis TG(20:4(8Z,11Z,14Z,17Z)/20:5(5Z,8Z,11Z,14Z,17Z)/22:6(4Z,7Z,10Z,13Z,16Z,19Z)) (SMP0076883); De Novo Triacylglycerol Biosynthesis TG(20:4(8Z,11Z,14Z,17Z)/20:5(5Z,8Z,11Z,14Z,17Z)/24:0) (SMP0076884); De Novo Triacylglycerol Biosynthesis TG(20:4(8Z,11Z,14Z,17Z)/20:5(5Z,8Z,11Z,14Z,17Z)/24:1(15Z)) (SMP0076885); De Novo Triacylglycerol Biosynthesis TG(20:4(8Z,11Z,14Z,17Z)/22:0/22:0) (SMP0076886); De Novo Triacylglycerol Biosynthesis TG(20:4(8Z,11Z,14Z,17Z)/22:0/22:1(13Z)) (SMP0076887); De Novo Triacylglycerol Biosynthesis TG(20:4(8Z,11Z,14Z,17Z)/22:0/22:2(13Z,16Z)) (SMP0076888); De Novo Triacylglycerol Biosynthesis TG(20:4(8Z,11Z,14Z,17Z)/22:0/22:4(7Z,10Z,13Z,16Z)) (SMP0076889); De Novo Triacylglycerol Biosynthesis TG(20:4(8Z,11Z,14Z,17Z)/22:0/22:5(4Z,7Z,10Z,13Z,16Z)) (SMP0076890); De Novo Triacylglycerol Biosynthesis TG(20:4(8Z,11Z,14Z,17Z)/22:0/22:5(7Z,10Z,13Z,16Z,19Z)) (SMP0076891); De Novo Triacylglycerol Biosynthesis TG(20:4(8Z,11Z,14Z,17Z)/22:0/22:6(4Z,7Z,10Z,13Z,16Z,19Z)) (SMP0076892); De Novo Triacylglycerol Biosynthesis TG(20:4(8Z,11Z,14Z,17Z)/22:0/24:0) (SMP0076893); De Novo Triacylglycerol Biosynthesis TG(20:4(8Z,11Z,14Z,17Z)/22:0/24:1(15Z)) (SMP0076894); De Novo Triacylglycerol Biosynthesis TG(20:4(8Z,11Z,14Z,17Z)/22:1(13Z)/22:1(13Z)) (SMP0076895); De Novo Triacylglycerol Biosynthesis TG(20:4(8Z,11Z,14Z,17Z)/22:1(13Z)/22:2(13Z,16Z)) (SMP0076896); De Novo Triacylglycerol Biosynthesis TG(20:4(8Z,11Z,14Z,17Z)/22:1(13Z)/22:4(7Z,10Z,13Z,16Z)) (SMP0076897); De Novo Triacylglycerol Biosynthesis TG(20:4(8Z,11Z,14Z,17Z)/22:1(13Z)/22:5(4Z,7Z,10Z,13Z,16Z)) (SMP0076898); De Novo Triacylglycerol Biosynthesis TG(20:4(8Z,11Z,14Z,17Z)/22:1(13Z)/22:5(7Z,10Z,13Z,16Z,19Z)) (SMP0076899); De Novo Triacylglycerol Biosynthesis TG(20:4(8Z,11Z,14Z,17Z)/22:1(13Z)/22:6(4Z,7Z,10Z,13Z,16Z,19Z)) (SMP0076900); De Novo Triacylglycerol Biosynthesis TG(20:4(8Z,11Z,14Z,17Z)/22:1(13Z)/24:0) (SMP0076901); De Novo Triacylglycerol Biosynthesis TG(20:4(8Z,11Z,14Z,17Z)/22:1(13Z)/24:1(15Z)) (SMP0076902); De Novo Triacylglycerol Biosynthesis TG(20:4(8Z,11Z,14Z,17Z)/22:2(13Z,16Z)/22:2(13Z,16Z)) (SMP0076903); De Novo Triacylglycerol Biosynthesis TG(20:4(8Z,11Z,14Z,17Z)/22:2(13Z,16Z)/22:4(7Z,10Z,13Z,16Z)) (SMP0076904); De Novo Triacylglycerol Biosynthesis TG(20:4(8Z,11Z,14Z,17Z)/22:2(13Z,16Z)/22:5(4Z,7Z,10Z,13Z,16Z)) (SMP0076905); De Novo Triacylglycerol Biosynthesis TG(20:4(8Z,11Z,14Z,17Z)/22:2(13Z,16Z)/22:5(7Z,10Z,13Z,16Z,19Z)) (SMP0076906); De Novo Triacylglycerol Biosynthesis TG(20:4(8Z,11Z,14Z,17Z)/22:2(13Z,16Z)/22:6(4Z,7Z,10Z,13Z,16Z,19Z)) (SMP0076907); De Novo Triacylglycerol Biosynthesis TG(20:4(8Z,11Z,14Z,17Z)/22:2(13Z,16Z)/24:0) (SMP0076908); De Novo Triacylglycerol Biosynthesis TG(20:4(8Z,11Z,14Z,17Z)/22:2(13Z,16Z)/24:1(15Z)) (SMP0076909); De Novo Triacylglycerol Biosynthesis TG(20:4(8Z,11Z,14Z,17Z)/22:4(7Z,10Z,13Z,16Z)/22:4(7Z,10Z,13Z,16Z)) (SMP0076910); De Novo Triacylglycerol Biosynthesis TG(20:4(8Z,11Z,14Z,17Z)/22:4(7Z,10Z,13Z,16Z)/22:5(4Z,7Z,10Z,13Z,16Z)) (SMP0076911); De Novo Triacylglycerol Biosynthesis TG(20:4(8Z,11Z,14Z,17Z)/22:4(7Z,10Z,13Z,16Z)/22:5(7Z,10Z,13Z,16Z,19Z)) (SMP0076912); De Novo Triacylglycerol Biosynthesis TG(20:4(8Z,11Z,14Z,17Z)/22:4(7Z,10Z,13Z,16Z)/22:6(4Z,7Z,10Z,13Z,16Z,19Z)) (SMP0076913); De Novo Triacylglycerol Biosynthesis TG(20:4(8Z,11Z,14Z,17Z)/22:4(7Z,10Z,13Z,16Z)/24:0) (SMP0076914); De Novo Triacylglycerol Biosynthesis TG(20:4(8Z,11Z,14Z,17Z)/22:4(7Z,10Z,13Z,16Z)/24:1(15Z)) (SMP0076915); De Novo Triacylglycerol Biosynthesis TG(20:4(8Z,11Z,14Z,17Z)/22:5(4Z,7Z,10Z,13Z,16Z)/22:5(4Z,7Z,10Z,13Z,16Z)) (SMP0076916); De Novo Triacylglycerol Biosynthesis TG(20:4(8Z,11Z,14Z,17Z)/22:5(4Z,7Z,10Z,13Z,16Z)/22:5(7Z,10Z,13Z,16Z,19Z)) (SMP0076917); De Novo Triacylglycerol Biosynthesis TG(20:4(8Z,11Z,14Z,17Z)/22:5(4Z,7Z,10Z,13Z,16Z)/22:6(4Z,7Z,10Z,13Z,16Z,19Z)) (SMP0076918); De Novo Triacylglycerol Biosynthesis TG(20:4(8Z,11Z,14Z,17Z)/22:5(4Z,7Z,10Z,13Z,16Z)/24:0) (SMP0076919); De Novo Triacylglycerol Biosynthesis TG(20:4(8Z,11Z,14Z,17Z)/22:5(4Z,7Z,10Z,13Z,16Z)/24:1(15Z)) (SMP0076920); De Novo Triacylglycerol Biosynthesis TG(20:4(8Z,11Z,14Z,17Z)/22:5(7Z,10Z,13Z,16Z,19Z)/22:5(7Z,10Z,13Z,16Z,19Z)) (SMP0076921); De Novo Triacylglycerol Biosynthesis TG(20:4(8Z,11Z,14Z,17Z)/22:5(7Z,10Z,13Z,16Z,19Z)/22:6(4Z,7Z,10Z,13Z,16Z,19Z)) (SMP0076922); De Novo Triacylglycerol Biosynthesis TG(20:4(8Z,11Z,14Z,17Z)/22:5(7Z,10Z,13Z,16Z,19Z)/24:0) (SMP0076923); De Novo Triacylglycerol Biosynthesis TG(20:4(8Z,11Z,14Z,17Z)/22:5(7Z,10Z,13Z,16Z,19Z)/24:1(15Z)) (SMP0076924); De Novo Triacylglycerol Biosynthesis TG(20:4(8Z,11Z,14Z,17Z)/22:6(4Z,7Z,10Z,13Z,16Z,19Z)/22:6(4Z,7Z,10Z,13Z,16Z,19Z)) (SMP0076925); De Novo Triacylglycerol Biosynthesis TG(20:4(8Z,11Z,14Z,17Z)/22:6(4Z,7Z,10Z,13Z,16Z,19Z)/24:0) (SMP0076926); De Novo Triacylglycerol Biosynthesis TG(20:4(8Z,11Z,14Z,17Z)/22:6(4Z,7Z,10Z,13Z,16Z,19Z)/24:1(15Z)) (SMP0076927); De Novo Triacylglycerol Biosynthesis TG(20:4(8Z,11Z,14Z,17Z)/24:0/24:0) (SMP0076928); De Novo Triacylglycerol Biosynthesis TG(20:4(8Z,11Z,14Z,17Z)/24:0/24:1(15Z)) (SMP0076929); De Novo Triacylglycerol Biosynthesis TG(20:4(8Z,11Z,14Z,17Z)/24:1(15Z)/24:1(15Z)) (SMP0076930); De Novo Triacylglycerol Biosynthesis TG(20:5(5Z,8Z,11Z,14Z,17Z)/20:5(5Z,8Z,11Z,14Z,17Z)/20:5(5Z,8Z,11Z,14Z,17Z)) (SMP0076931); De Novo Triacylglycerol Biosynthesis TG(20:5(5Z,8Z,11Z,14Z,17Z)/20:5(5Z,8Z,11Z,14Z,17Z)/22:0) (SMP0076932); De Novo Triacylglycerol Biosynthesis TG(20:5(5Z,8Z,11Z,14Z,17Z)/20:5(5Z,8Z,11Z,14Z,17Z)/22:1(13Z)) (SMP0076933); De Novo Triacylglycerol Biosynthesis TG(20:5(5Z,8Z,11Z,14Z,17Z)/20:5(5Z,8Z,11Z,14Z,17Z)/22:2(13Z,16Z)) (SMP0076934); De Novo Triacylglycerol Biosynthesis TG(20:5(5Z,8Z,11Z,14Z,17Z)/20:5(5Z,8Z,11Z,14Z,17Z)/22:4(7Z,10Z,13Z,16Z)) (SMP0076935); De Novo Triacylglycerol Biosynthesis TG(20:5(5Z,8Z,11Z,14Z,17Z)/20:5(5Z,8Z,11Z,14Z,17Z)/22:5(4Z,7Z,10Z,13Z,16Z)) (SMP0076936); De Novo Triacylglycerol Biosynthesis TG(20:5(5Z,8Z,11Z,14Z,17Z)/20:5(5Z,8Z,11Z,14Z,17Z)/22:5(7Z,10Z,13Z,16Z,19Z)) (SMP0076937); De Novo Triacylglycerol Biosynthesis TG(20:5(5Z,8Z,11Z,14Z,17Z)/20:5(5Z,8Z,11Z,14Z,17Z)/22:6(4Z,7Z,10Z,13Z,16Z,19Z)) (SMP0076938); De Novo Triacylglycerol Biosynthesis TG(20:5(5Z,8Z,11Z,14Z,17Z)/20:5(5Z,8Z,11Z,14Z,17Z)/24:0) (SMP0076939); De Novo Triacylglycerol Biosynthesis TG(20:5(5Z,8Z,11Z,14Z,17Z)/20:5(5Z,8Z,11Z,14Z,17Z)/24:1(15Z)) (SMP0076940); De Novo Triacylglycerol Biosynthesis TG(20:5(5Z,8Z,11Z,14Z,17Z)/22:0/22:0) (SMP0076941); De Novo Triacylglycerol Biosynthesis TG(20:5(5Z,8Z,11Z,14Z,17Z)/22:0/22:1(13Z)) (SMP0076942); De Novo Triacylglycerol Biosynthesis TG(20:5(5Z,8Z,11Z,14Z,17Z)/22:0/22:2(13Z,16Z)) (SMP0076943); De Novo Triacylglycerol Biosynthesis TG(20:5(5Z,8Z,11Z,14Z,17Z)/22:0/22:4(7Z,10Z,13Z,16Z)) (SMP0076944); De Novo Triacylglycerol Biosynthesis TG(20:5(5Z,8Z,11Z,14Z,17Z)/22:0/22:5(4Z,7Z,10Z,13Z,16Z)) (SMP0076945)

Protein: Dihydroxyacetone phosphate acyltransferase (gene GNPAT, UniProt A4IF87, BMDBP00212) (part 37 of 47)